Data on one enzyme class from the literature (BRENDA)

Natural substrates and products:
- 12alpha-hydroxy-3-oxo-5-beta-cholan-24-oic acid + NADH + H+ -> 3beta,12alpha-dihydroxy-5-beta-cholan-24-oic acid + NAD+; Eggerthella lenta, Eggerthella lenta ATCC 25559 [Devlin 2015]
- 3,12-dioxo-5-beta-cholan-24-oic acid + NADH + H+ -> 3beta-hydroxy-12-oxo-5beta-cholan-24-oic acid + NAD+; [Clostridium] innocuum, [Clostridium] innocuum D1144/3 [Edenharder 1989b]
- 3beta,7beta-dihydroxy-5beta-cholan-24-oic acid + NAD+ -> 7beta-hydroxy-3-oxo-5beta-cholan-24-oic acid + NADH + H+ (substrate docking of isoursodeoxycholic acid to the active site of a three-dimensional model of human class I gammagamma alcohol dehydrogenase reveals that the ADH gammagamma isozyme is the iso bile acid 3beta-hydroxysteroid dehydrogenase present in human liver cytosol, with NAD+ as a cofactor, but ethanol is the preferred substrate); Homo sapiens [Marschall 2000]
- 7alpha,12alpha-dihydroxy-3-oxo-5beta-cholan-24-oic acid + NADH + H+ -> 3beta,7alpha,12alpha-trihydroxy-5beta-cholan-24-oic acid + NAD+; [Clostridium] innocuum, [Clostridium] innocuum D1144/3 [Edenharder 1989b]

Substrates and products:
- no activity with 3alpha,7beta-dihydroxy-5beta-cholan-24-oic acid, 3alpha-hydroxy-7-oxo-5beta-cholan-24-oic acid, 3alpha,7beta-dihydroxytaureate, 7,12-dioxo-5beta-cholanate, 3alpha,12alpha-dihydroxy-7-oxo-5beta-cholanate and 3alpha-hydroxy-7,12-dioxo-5beta-cholanate; Blautia producta [Edenharder 1989a]
- substrate specificity, bile acid screening, reaction product identification and quantification by gas chromotography/mass spectrometry, overview. No activity with 3alpha,7alpha,12alpha,27-tetrahydroxy-5beta-cholestane; Homo sapiens [Marschall 2000]
- the enzyme reduces a 3-oxo group in unconjugated and conjugated bile acids. Lower Km values are demonstrated with disubstituted than with trisubstituted bile acids, oxo functions at C-7 and C-12 further reduce the Km value; [Clostridium] innocuum, [Clostridium] innocuum D1144/3 [Edenharder 1989b]
- 12alpha-hydroxy-3-oxo-5beta-cholan-24-oic acid + NADH + H+ -> 3beta,12alpha-dihydroxy-5beta-cholan-24-oic acid + NAD+ (product: sole pruduct); Blautia producta, [Clostridium] innocuum, [Clostridium] innocuum D1144/3 [Edenharder 1989a, Edenharder 1989b]
- 3,12-dioxo-5beta-cholan-24-oic acid + NADH + H+ -> 3beta-hydroxy-12-oxo-5beta-cholan-24-oic acid + NAD+; Blautia producta, [Clostridium] innocuum, [Clostridium] innocuum D1144/3 [Edenharder 1989a, Edenharder 1989b]
- 3,7-dioxo-5beta-cholan-24-oic acid + NADH + H+ -> 3beta-hydroxy-7-oxo-5beta-cholan-24-oic acid + NAD+; Blautia producta [Edenharder 1989a]
- 3beta,7alpha-dihydroxy-5beta-cholan-24-oic acid + NAD+ -> 7alpha-hydroxy-3-oxo-5beta-cholan-24-oic acid + NADH + H+ (i.e. isochenodeoxycholic acid); Homo sapiens [Marschall 2000]
- 3beta,7beta-dihydroxy-5beta-cholan-24-oic acid + NAD+ -> 7beta-hydroxy-3-oxo-5beta-cholan-24-oic acid + NADH + H+ (i.e. isoursodeoxycholic acid); Homo sapiens [Marschall 2000]
- 3beta-hydroxy-5beta-cholan-24-oic acid + NAD+ -> 3-oxo-5beta-cholan-24-oic acid + NADH + H+ (i.e. isolithocholic acid); Homo sapiens [Marschall 2000]
- 3beta12alpha-dihydroxy-5beta-cholan-24-oic acid + NAD+ -> 12alpha-hydroxy-3-oxo-5beta-cholan-24-oic acid + NADH + H+ (i.e. isodeoxycholic acid); Homo sapiens [Marschall 2000]
- 7alpha,12alpha-dihydroxy-3-oxo-5beta-cholan-24-oic acid + NADH + H+ -> 3beta,7alpha,12alpha-trihydroxy-5beta-cholan-24-oic acid + NAD+; Blautia producta [Edenharder 1989a]
- 7alpha-hydroxy-3-oxo-5beta-cholan-24-oic acid + NADH + H+ -> 3beta,7alpha-dihydroxy-5beta-cholan-24-oic acid + NAD+; Blautia producta, [Clostridium] innocuum [Edenharder 1989a, Edenharder 1989b]

Cofactors:
- no activity with NADP+; Homo sapiens [Marschall 2000]
- NAD+; Homo sapiens [Marschall 2000]
- NAD+ (dependent on); Blautia producta, [Clostridium] innocuum [Edenharder 1989a, Edenharder 1989b]
- NADH; Eggerthella lenta [Devlin 2015]

Inhibitors (-):
- 3-oxo bile acids (the specific enzyme activity is significantly reduced by growth medium supplementation with 3-oxo bile acids, with trisubstituted acids being more effective than disubstituted ones); [Clostridium] innocuum [Edenharder 1989b]
- Bile acids (specific enzymatic activities are significantly reduced when bacteria are grown in the presence of 3-oxo bile acids, while other bile acids are ineffective); Blautia producta [Edenharder 1989a]

KM:
- Michaelis-Menten kinetis; [Clostridium] innocuum [Edenharder 1989b]
- 0.0153 mM for 3beta,7alpha-dihydroxy-5beta-cholan-24-oic acid (pH 7.5, 25°C, recombinant enzyme); Homo sapiens [Marschall 2000]
- 0.0183 mM for 3beta-hydroxy-5beta-cholan-24-oic acid (pH 7.5, 25°C, recombinant enzyme); Homo sapiens [Marschall 2000]
- 0.0238 mM for 3beta,7beta-dihydroxy-5beta-cholan-24-oic acid (pH 7.5, 25°C, recombinant enzyme); Homo sapiens [Marschall 2000]
- 0.0283 mM for 3beta-hydroxy-5beta-cholan-24-oic acid (pH 7.5, 25°C, recombinant enzyme); Homo sapiens [Marschall 2000]
- 2.63 mM for 12alpha-hydroxy-3-oxo-5-beta-cholan-24-oic acid (pH 7.0, 37°C); Eggerthella lenta [Devlin 2015]
- 2.66 mM for 12alpha-hydroxy-3-oxo-5-beta-cholan-24-oic acid (pH 7.0, 37°C); Eggerthella lenta [Devlin 2015]

kcat:
- 0.015 s-1 for 3beta-hydroxy-5beta-cholan-24-oic acid (pH 7.5, 25°C, recombinant enzyme); Homo sapiens [Marschall 2000]
- 0.022 s-1 for 3beta,7alpha-dihydroxy-5beta-cholan-24-oic acid (pH 7.5, 25°C, recombinant enzyme); Homo sapiens [Marschall 2000]
- 0.033 s-1 for 3beta,7beta-dihydroxy-5beta-cholan-24-oic acid (pH 7.5, 25°C, recombinant enzyme); Homo sapiens [Marschall 2000]
- 0.047 s-1 for 3beta-hydroxy-5beta-cholan-24-oic acid (pH 7.5, 25°C, recombinant enzyme); Homo sapiens [Marschall 2000]
- 29.71 s-1 for 12alpha-hydroxy-3-oxo-5-beta-cholan-24-oic acid (pH 7.0, 37°C); Eggerthella lenta [Devlin 2015]
- 9.73 s-1 for 12alpha-hydroxy-3-oxo-5-beta-cholan-24-oic acid (pH 7.0, 37°C); Eggerthella lenta [Devlin 2015]

kcat/KM:
- 0.82 mM-1 s-1 for 3beta-hydroxy-5beta-cholan-24-oic acid (pH 7.5, 25°C, recombinant enzyme); Homo sapiens [Marschall 2000]
- 1.4 mM-1 s-1 for 3beta,7alpha-dihydroxy-5beta-cholan-24-oic acid (pH 7.5, 25°C, recombinant enzyme); Homo sapiens [Marschall 2000]
- 1.4 mM-1 s-1 for 3beta,7beta-dihydroxy-5beta-cholan-24-oic acid (pH 7.5, 25°C, recombinant enzyme); Homo sapiens [Marschall 2000]
- 1.66 mM-1 s-1 for 3beta-hydroxy-5beta-cholan-24-oic acid (pH 7.5, 25°C, recombinant enzyme); Homo sapiens [Marschall 2000]

Specific activity:
- 0.35 µmol/min/mg (pH 9.5, 25°C, substrate 3,7-dioxo-5beta-cholan-24-oic acid); Blautia producta [Edenharder 1989a]
- 0.38 µmol/min/mg (pH 9.5, 25°C, substrate 7alpha-hydroxy-3-oxo-5beta-cholan-24-oic acid); Blautia producta [Edenharder 1989a]
- 0.59 µmol/min/mg (pH 9.5, 25°C, substrate 3,12-dioxo-5beta-cholan-24-oic acid); Blautia producta [Edenharder 1989a]
- 1 µmol/min/mg (pH 9.5, 25°C, substrate 7alpha,12alpha-3-oxo-dihydroxy-5beta-cholan-24-oic acid); Blautia producta [Edenharder 1989a]
- 2.12 µmol/min/mg (pH 9.5, 25°C, substrate 3,7,12-trioxo-5beta-cholan-24-oic acid); Blautia producta [Edenharder 1989a]
- 2.35 µmol/min/mg (pH 9.5, 25°C, substrate 3,7-dioxo-5beta-cholan-24-oic acid); Blautia producta [Edenharder 1989a]
- 2.45 µmol/min/mg (pH 9.5, 25°C, substrate 3beta,12alpha-dihydroxy-5beta-cholan-24-oic acid); Blautia producta [Edenharder 1989a]
- 2.49 µmol/min/mg (pH 9.5, 25°C, substrate 12alpha-hydroxy-3-oxo-5beta-cholate); Blautia producta [Edenharder 1989a]
- 3.2 µmol/min/mg (purified enzyme, pH 10.0-10.2, 37°C); [Clostridium] innocuum [Edenharder 1989b]

Function:
- metabolism (epimerization of the 3beta-hydroxy to a 3alpha-hydroxy group of epi-bile acids catalyzed by 3beta-hydroxysteroid dehydrogenases and 3-oxo-reductases with 3-dehydro (oxo) bile acids as intermediate products); Homo sapiens [Marschall 2000]
- metabolism (the enzyme is involved in the biosynthetic pathway for the second most abundant class in the gut, 3beta-hydroxy(iso)bile acids); Eggerthella lenta [Devlin 2015]
- physiological function (the iso-bile acid pathway detoxifies deoxycholic acid and thus favors the growth of the keystone genus Bacteroides); Eggerthella lenta [Devlin 2015]

Expression:
- down-regulated (effect of bile acids on the production of 3beta-HSDH activity in Clostridium innocuum strain D1144/3); [Clostridium] innocuum [Edenharder 1989b]

Localisation:
- cytosol; Homo sapiens [Marschall 2000]
- membrane (membrane-bound); Blautia producta, [Clostridium] innocuum [Edenharder 1989a, Edenharder 1989b]

Source tissue:
- the enzyme production is constitutive in the absence of added bile acids; [Clostridium] innocuum [Edenharder 1989b]
- liver; Homo sapiens [Marschall 2000]

Subunits:
- monomer (1 * 56000, SDS-PAGE); [Clostridium] innocuum [Edenharder 1989b]

Molecular weight:
- 132000 Da; Blautia producta [Edenharder 1989a]
- 56000 Da (gel filtration); [Clostridium] innocuum [Edenharder 1989b]

pH optimum:
- 10-10.02; [Clostridium] innocuum [Edenharder 1989b]
- 7 (assay at); Eggerthella lenta [Devlin 2015]
- 7.5 (assay at); Homo sapiens [Marschall 2000]
- 9.5; Blautia producta [Edenharder 1989a]

Temperature optimum:
- 25 °C (assay at); Blautia producta, Homo sapiens [Edenharder 1989a, Marschall 2000]
- 37 °C (assay at); [Clostridium] innocuum, Eggerthella lenta [Edenharder 1989b, Devlin 2015]

Thermal stability:
- 37 °C (pH 9.5, activity is reduced to about 20% within 1 h); Blautia producta [Edenharder 1989a]
- 4 °C (crude cell extract, prepared in 0.1 M Tris-HCl, pH 8.5, 1.0 mM EDTA, and 1.0 mM DTT in absence of bile acid substrate, stable for several hours and detectable for at least 36 h); Blautia producta [Edenharder 1989a]
- 50 °C (crude enzyme extract, pH 8.5, inactivation after 30 min); [Clostridium] innocuum [Edenharder 1989b]
- 50 °C (pH 9.5, 10 min, loss of 75% activity, the activity is completely lost within about 30 h); Blautia producta [Edenharder 1989a]

Stability:
- DTT stabilizes, while ETA has no influence on enzyme stability; Blautia producta [Edenharder 1989a]
- EDTA has no effect enzyme thermal stability; [Clostridium] innocuum [Edenharder 1989b]

Storage:
- 4°C, crude enzyme extract, pH 8.5, in the presence of dithiothreitol, no loss of activity after 24 h; [Clostridium] innocuum [Edenharder 1989b]

Cloning:
- gene Elen_0198, DNA and amino acid sequence determination and analysis, recombinant overvexpression in Escherichia coli; Eggerthella lenta [Devlin 2015]
- gene Elen_1325, DNA and amino acid sequence determination and analysis, recombinant overvexpression in Escherichia coli; Eggerthella lenta [Devlin 2015]
- recombinant class I ADH g2g2 isozymes cloning and overexpression in Escherichia coli; Homo sapiens [Marschall 2000]

Purification:
- native enzyme 6.3fold by anion exchange chromatography and gel filtration; [Clostridium] innocuum [Edenharder 1989b]
- native enzyme by anion exchange chromatography and gel filtration; Blautia producta [Edenharder 1989a]
- recombinant class I ADH g2g2 isozymes from Escherichia coli by anion exchange and 5'-AMP-affinity chromatography; Homo sapiens [Marschall 2000]

Enzyme: EC 1.1.1.391: 3beta-hydroxycholanate 3-dehydrogenase (NAD+).
Synonyms: 3beta-HSD, 3beta-HSDH, 3beta-hydroxysteroid dehydrogenase, bile acid 3beta-HSD, iso bile acid dehydrogenase, NAD-dependent 3beta-hydroxysteroid dehydrogenase
MetaCyc pathways: bile acids 3-O-epimerization; iso-bile acids biosynthesis I
Protein:
- Blautia producta, Blautia producta K2/25-1, [Clostridium] innocuum, [Clostridium] innocuum D1144/3, Homo sapiens [Edenharder 1989a, Edenharder 1989b, Marschall 2000]
- Elen_1325 (C8WGQ3), Elen_0198 (C8WJW0) (Elen_1325 (C8WGQ3): gene Elen_1325; Elen_0198 (C8WJW0): gene Elen_0198); Eggerthella lenta, Eggerthella lenta ATCC 25559 [Devlin 2015]
Names used:
- 3beta-HSD; [Clostridium] innocuum, Homo sapiens [Edenharder 1989b, Marschall 2000]
- 3beta-HSDH; Blautia producta, Eggerthella lenta [Edenharder 1989a, Devlin 2015]
- 3beta-hydroxysteroid dehydrogenase; Homo sapiens [Marschall 2000]
- bile acid 3beta-HSD; Homo sapiens [Marschall 2000]
- iso bile acid dehydrogenase; Homo sapiens [Marschall 2000]
- NAD-dependent 3beta-hydroxysteroid dehydrogenase; Blautia producta, [Clostridium] innocuum [Edenharder 1989a, Edenharder 1989b]

References:
[Edenharder 1989a] Edenharder, R.; Pfutzner, A.; Hammann, R. Characterization of NAD-dependent 3alpha- and 3beta-hydroxysteroid dehydrogenase and of NADP-dependent 7beta-hydroxysteroid dehydrogenase from Peptostreptococcus productus (1989), Biochim. Biophys. Acta, 1004, 230-238.
[Edenharder 1989b] Edenharder, R.; Pfuetzner, M. Partial purification and characterization of an NAD-dependent 3beta-hydroxysteroid dehydrogenase from Clostridium innocuum (1989), Appl. Environ. Microbiol., 55, 1656-1659.
[Marschall 2000] Marschall, H.U.; Oppermann, U.C.; Svensson, S.; Nordling, E.; Persson, B.; Hoeoeg, J.O.; Joernvall, H. Human liver class I alcohol dehydrogenase gammagamma isozyme: the sole cytosolic 3beta-hydroxysteroid dehydrogenase of iso bile acids (2000), Hepatology, 31, 990-996.
[Devlin 2015] Devlin, A.; Fischbach, M. A biosynthetic pathway for a prominent class of microbiota-derived bile acids (2015), Nat. Chem. Biol., 11, 685-690.